MNXR156469: Lipopolysaccharide with a very long O-antigenconsisting of 15 repeat unitsgroup O:13 export

Reaction: Extracellular lipopolysaccharide group O:13 with a very long O antigen polysaccharide (MNXM1092083) [side 1] = Extracellular lipopolysaccharide group O:13 with a very long O antigen polysaccharide (MNXM1092083) [side 2]
Mass and charge balanced. Transport between compartments.

The same reaction in each source database:
- BiGG EX_LPS13_VL_e (Lipopolysaccharide with a very long O-antigenconsisting of 15 repeat unitsgroup O:13 export): Extracellular lipopolysaccharide group O:13 with a very long O antigen polysaccharide [model boundary] = Extracellular lipopolysaccharide group O:13 with a very long O antigen polysaccharide [extracellular]
- BiGG LPS13TVL (Lipopolysaccharide with very long O-antigen consisting of 100 repeat units group O:13 lpt translocase via ATP binding cassette): Extracellular lipopolysaccharide group O:13 with a very long O antigen polysaccharide [extracellular] = Extracellular lipopolysaccharide group O:13 with a very long O antigen polysaccharide [periplasm]
